Eutherian X-chromosome-specific Armcx
Organism: Homo sapiens
Source: UniProt family, family

Members (6):
1. ARMCX1, ARMCX2, ARMCX3, ARMCX4, ARMCX5, ARMCX6